compound 20j [PMID: 38564512]
Type: synthetic organic

Targets:
- MAPK interacting serine/threonine kinase 1 [MKNK1] (inhibitor, inhibition; pIC50 8.4; human; PMID 38564512)
- MAPK interacting serine/threonine kinase 2 [MKNK2] (inhibitor, inhibition; pIC50 9.4; human; PMID 38564512)